Organism: Methylorubrum populi (strain ATCC BAA-705 / NCIMB 13946 / BJ001) (Methylobacterium populi)

Sub-pathway: L-seryl-tRNA(Sec) from L-serine and tRNA(Sec)
Step 1 of 1: Serine--tRNA ligase, gene serS (Mpop_4753), UniProt B1ZJ12, EC 6.1.1.11
  tRNA(Ser) + L-serine + ATP = L-seryl-tRNA(Ser) + AMP + diphosphate + H(+) [RHEA:12292]
  tRNA(Sec) + L-serine + ATP = L-seryl-tRNA(Sec) + AMP + diphosphate + H(+) [RHEA:42580]
  Location: Cytoplasm
  Function: Catalyzes the attachment of serine to tRNA(Ser). Is also able to aminoacylate tRNA(Sec) with serine, to form the misacylated tRNA L-seryl-tRNA(Sec), which will be further converted into selenocysteinyl-tRNA(Sec).
  Evidence for the pathway: by sequence model

Pathway: selenocysteinyl-tRNA(Sec) biosynthesis (aminoacyl-trna biosynthesis) in Methylorubrum populi (strain ATCC BAA-705 / NCIMB 13946 / BJ001) (Methylobacterium populi).
